DDR1: innate immunity interactions
Curated in InnateDB. Organism: Homo sapiens.

- DDR1 interacts with COL1A1 (physical association). solid phase assay, T cell, peripheral blood, PMID 21815193